A biochemical reaction

Equation:
2 Geranylgeranyl diphosphate <=> all-trans-Phytoene + 2 Diphosphate

Compounds:
- Diphosphate (C00013, H4P2O7)
- Geranylgeranyl diphosphate (C00353, C20H36O7P2)
- all-trans-Phytoene (C05413, C40H64)

The reaction described above: geranylgeranyl-diphosphate:geranylgeranyl-diphosphate geranylgeranyltransferase
KEGG reaction R07916

Enzymes:
- 15-cis-phytoene synthase (EC 2.5.1.32)

Comment:
- multistep reaction (see R02065+R07270)
